Reaction: 2-isopropyl-6-methylpyrimidin-4-ol (MNXM35206) + O,O-diethyl hydrogen thiophosphate (MNXM4569) = diazinon (MNXM724569) + H2O (WATER)
Mass and charge balanced.

The same reaction in each source database:
- MetaCyc: diazinon + H2O => 2-isopropyl-6-methylpyrimidin-4-ol + diethylthiophosphate + H+

Names: aryldialkylphosphatase
EC numbers: 3.1.8.1 (aryldialkylphosphatase)
Source identifiers: MetaCyc RXN-20731
MetaNetX MNXR165052
